Organism: Methanococcoides burtonii (strain DSM 6242 / NBRC 107633 / OCM 468 / ACE-M)

Member: 2-phospho-L-lactate guanylyltransferase, gene cofC (Mbur_1305), UniProt Q12WF3, EC 2.7.7.68
  (2S)-2-phospholactate + GTP + H(+) = (2S)-lactyl-2-diphospho-5'-guanosine + diphosphate [RHEA:63424]
  Function: Guanylyltransferase that catalyzes the activation of (2S)-2-phospholactate (2-PL) as (2S)-lactyl-2-diphospho-5'-guanosine, via the condensation of 2-PL with GTP. It is involved in the biosynthesis of coenzyme F420, a hydride carrier cofactor.
  Evidence for the pathway: by sequence model
Member: 2-phospho-L-lactate transferase, gene cofD (Mbur_1411), UniProt Q12W53, EC 2.7.8.28
  (2S)-lactyl-2-diphospho-5'-guanosine + 7,8-didemethyl-8-hydroxy-5-deazariboflavin = oxidized coenzyme F420-0 + GMP + H(+) [RHEA:63444]
  Cofactors: Mg(2+)
  Function: Catalyzes the transfer of the 2-phospholactate moiety from (2S)-lactyl-2-diphospho-5'-guanosine to 7,8-didemethyl-8-hydroxy-5-deazariboflavin (FO) with the formation of oxidized coenzyme F420-0 and GMP.
  Evidence for the pathway: by sequence model

Pathway: coenzyme F420 biosynthesis (cofactor biosynthesis) in Methanococcoides burtonii (strain DSM 6242 / NBRC 107633 / OCM 468 / ACE-M).
